Standardized Measurement of Nasal Membrane Transepithelial Potential Difference (NPD)
Standardized Measurement of Nasal Membrane Transepithelial Potential Difference (NPD). George M. Solomon, et al. J Vis Exp. 2018;(139):57006. PMC6235174, F1

The physiological rationale of the technique is based on the measurement of the potential difference between the airway epithelium in the nostril and the subcutaneous compartment. Ion channel activities are explored by measuring the stable maximal baseline potential difference (PD), its changes after blocking the ENaC related Na+ absorption and driving Cl- secretion via different apical Cl- transporters including CFTR. CFTR dysfunction is shown by a minimal change in potential difference upon stimulation of Cl- secretion through a cAMP dependent pathway and an increased ENaC mediated Na+ absorption as detected by a more negative baseline potential difference and an enhanced response to amiloride. The mechanistic basis for CF versus normal PD is summarized in .
